MNXR187878: reaction in the MetaNetX namespace

Reaction: DIACYLGLYCEROL + Fatty-Acids = Triacylglycerols + H2O
Not balanced or not checked.

The same reaction in each source database:
- ModelSEED rxn48233: H2O + Triacylglycerols = H+ + DIACYLGLYCEROL + Fatty-Acids
